Ethylene biosynthesis via 2-oxoglutarate in Pseudomonas cannabina

Class: Alkene biosynthesis

Member: 2-oxoglutarate-dependent ethylene/succinate-forming enzyme, gene efe, UniProt Q7BS31, EC 1.13.12.19, 1.14.20.7
  2-oxoglutarate + O2 + 2 H(+) = ethene + 3 CO2 + H2O [RHEA:31523]
  L-arginine + 2-oxoglutarate + O2 = guanidine + L-glutamate 5-semialdehyde + succinate + CO2 [RHEA:31535]
  Cofactors: Fe(2+)
